Curated chemical-gene interactions, Comparative Toxicogenomics Database (part 5 of 8)
Organism: Homo sapiens

- Cholestanols promotes the reaction [the compound results in increased apoptotic DNA fragmentation], in HeLa Cells (PMID 33422634)
- Cisplatin promotes the reaction [the compound results in increased apoptotic DNA fragmentation], in Cell Line, Tumor (PMID 12709826)
- Glucosides promotes the reaction [the compound results in increased apoptotic DNA fragmentation], in HeLa Cells (PMID 33422634)
- MAP2K4 protein affects the reaction [the compound results in increased apoptotic DNA fragmentation], in Ovary, Tumor Cells, Cultured (PMID 10075725)
- MAP3K5 protein affects the reaction [the compound results in increased apoptotic DNA fragmentation], in Ovary, Tumor Cells, Cultured (PMID 10075725)
- MAPK8 protein affects the reaction [the compound results in increased apoptotic DNA fragmentation], in Ovary, Tumor Cells, Cultured (PMID 10075725)
- the compound promotes the reaction [Cholestanols results in increased apoptotic DNA fragmentation], in HeLa Cells (PMID 33422634)
- the compound promotes the reaction [Cisplatin results in increased apoptotic DNA fragmentation], in Cell Line, Tumor (PMID 12709826)
- the compound promotes the reaction [Glucosides results in increased apoptotic DNA fragmentation], in HeLa Cells (PMID 33422634)
- the compound results in increased apoptotic DNA fragmentation, in Epithelial Cells, Cell Line, Tumor (PMID 18840529)
- the compound results in increased apoptotic DNA fragmentation, in Ovary, Cell Line, Tumor (PMID 9041188)
- the compound results in increased apoptotic DNA fragmentation, in Ovary, Tumor Cells, Cultured (PMID 10075725)
- the compound results in increased apoptotic DNA fragmentation, in Osteoblasts, Cell Line, Tumor (PMID 10502406)
- the compound results in increased apoptotic DNA fragmentation, in HeLa Cells (PMID 10665656, 33422634)
- the compound results in increased apoptotic DNA fragmentation, in Lung, Cell Line, Tumor (PMID 10733772)
- the compound results in increased apoptotic DNA fragmentation, in Tumor Cells, Cultured (PMID 10861090)
- the compound results in increased apoptotic DNA fragmentation, in HL-60 Cells (PMID 11160861)
- the compound results in increased apoptotic DNA fragmentation, in Cell Line, Tumor (PMID 11774260, 12709826)
- the compound results in increased apoptotic DNA fragmentation, in Hep G2 Cells (PMID 17399942)
- the compound results in increased apoptotic DNA fragmentation, in Liver, Cell Line, Tumor (PMID 17399942)
- TP53 protein affects the reaction [the compound results in increased apoptotic DNA fragmentation], in Cell Line, Tumor (PMID 11774260)
- [Tretinoin co-treated with the compound] results in increased apoptotic DNA fragmentation, in Neuroglia, Cell Line, Tumor (PMID 17701358)
- the compound results in increased apoptotic nuclear changes, in Melanocytes, Cell Line, Tumor (PMID 34654991)
- the compound results in increased apoptotic nuclear changes, in Skin, Fibroblasts, Cells, Cultured (PMID 34654991)
- 2-(4-morpholinyl)-8-phenyl-4H-1-benzopyran-4-one promotes the reaction [the compound results in increased apoptotic process], in Prostate, Cell Line, Tumor (PMID 15389810)
- 2-(4-morpholinyl)-8-phenyl-4H-1-benzopyran-4-one promotes the reaction [the compound results in increased apoptotic process], in Ovary, Cell Line, Tumor (PMID 17404021)
- 3-(3-chloro-4-hydroxyphenylamino)-4-(4-nitrophenyl)-1H-pyrrole-2,5-dione inhibits the reaction [[the compound co-treated with Sirolimus] results in increased apoptotic process], in Mammary Glands, Human, Tumor Cells, Cultured (PMID 15753396)
- 3,3'-diindolylmethane promotes the reaction [the compound results in increased apoptotic process], in Breast, Cell Line, Tumor (PMID 16580691)
- ABCB1 protein affects the reaction [the compound results in increased apoptotic process], in Ovary, Cell Line, Tumor (PMID 17697605)
- ABCB4 protein affects the reaction [the compound results in increased apoptotic process], in Ovary, Cell Line, Tumor (PMID 17697605)
- Acetylcysteine inhibits the reaction [[isoliensinine results in increased susceptibility to the compound] which results in increased apoptotic process], in Intestine, Large, Cell Line, Tumor (PMID 37424111)
- AKT1 protein affects the reaction [the compound results in increased apoptotic process], in Ovary, Tumor Cells, Cultured (PMID 10075725)
- alvocidib promotes the reaction [the compound results in increased apoptotic process], in Stomach, Tumor Cells, Cultured (PMID 10430095)
- alvocidib promotes the reaction [the compound results in increased apoptotic process], in Breast, Tumor Cells, Cultured (PMID 10430095)
- [Ascorbic Acid co-treated with Vitamin E co-treated with beta Carotene] promotes the reaction [the compound promotes the reaction [Carboplatin results in increased apoptotic process]], in Lung, Cell Line, Tumor (PMID 12356783)
- aspartyl-glutamyl-valyl-aspartal inhibits the reaction [the compound results in increased apoptotic process], in HL-60 Cells (PMID 11160861)
- [[ATF3 protein affects the susceptibility to Arsenic] which affects the susceptibility to the compound] which affects apoptotic process, in Lung, Epithelial Cells, Cell Line, Transformed (PMID 34364923)
- benzoylcarbonyl-aspartyl-glutamyl-valyl-aspartyl-fluoromethyl ketone inhibits the reaction [the compound results in increased apoptotic process], in Osteoblasts, Cell Line, Tumor (PMID 10502406)
- BIRC5 protein affects the reaction [Nicotine inhibits the reaction [the compound results in increased apoptotic process]], in Lung, Epithelial Cells, Cell Line, Tumor (PMID 16601104)
- bisphenol A inhibits the reaction [[Phenolsulfonphthalein deficiency co-treated with the compound deficiency] results in decreased apoptotic process], in A549 Cells (PMID 31629898)
- cacalol promotes the reaction [the compound results in increased apoptotic process], in Breast, Cell Line, Tumor (PMID 20665104)
- [Carboplatin co-treated with the compound] results in increased apoptotic process, in Lung, Cell Line, Tumor (PMID 12356783)
- CASP3 protein affects the reaction [the compound results in increased apoptotic process], in Bone and Bones, Cell Line, Tumor (PMID 16140185)
- CASP9 protein affects the reaction [the compound results in increased apoptotic process], in Jurkat Cells (PMID 17652622)
- CD40LG protein inhibits the reaction [the compound results in increased apoptotic process], in Breast, Cell Line, Tumor (PMID 16545138)
- CD40LG protein inhibits the reaction [the compound results in increased apoptotic process], in Blood, Cell Line, Tumor (PMID 16545138)
- Cholestanols promotes the reaction [the compound results in increased apoptotic process], in HeLa Cells (PMID 33422634)
- Cisplatin promotes the reaction [the compound results in increased apoptotic process], in Cell Line, Tumor (PMID 12709826)
- CSE1L protein inhibits the reaction [the compound results in increased apoptotic process], in HT29 Cells (PMID 18377724)
- CSE1L protein inhibits the reaction [the compound results in increased apoptotic process], in Breast, Cell Line, Tumor (PMID 18377724)
- Cycloheximide inhibits the reaction [[the compound results in increased phosphorylation of BCL2 protein] which results in increased apoptotic process], in Kidney, Cell Line (PMID 11726273)
- Cytarabine promotes the reaction [the compound results in increased apoptotic process], in Jurkat Cells (PMID 12853972)
- Dactinomycin inhibits the reaction [[the compound results in increased phosphorylation of BCL2 protein] which results in increased apoptotic process], in Kidney, Cell Line (PMID 11726273)
- Dihydro-beta-Erythroidine inhibits the reaction [Nicotine inhibits the reaction [the compound results in increased apoptotic process]], in Lung, Epithelial Cells, Cell Line, Tumor (PMID 16601104)
- Emodin promotes the reaction [the compound results in increased apoptotic process], in Hep G2 Cells (PMID 23848338)
- FADD protein affects the reaction [the compound results in increased apoptotic process], in Jurkat Cells (PMID 11716366)
- FASLG protein affects the reaction [the compound results in increased apoptotic process], in Jurkat Cells (PMID 11716366)
- FASLG protein affects the reaction [the compound results in increased apoptotic process], in Breast, Cell Line, Tumor (PMID 11716366)
- FASLG protein affects the reaction [the compound results in increased apoptotic process], in Cell Line, Tumor (PMID 18074150)
- FAS protein promotes the reaction [the compound results in increased apoptotic process], in Cell Line, Tumor (PMID 18074150)
- FGF2 protein affects the reaction [the compound results in increased apoptotic process] (PMID 16741658)
- FN1 protein inhibits the reaction [the compound results in increased apoptotic process], in Breast, Cell Line, Tumor (PMID 14755253)
- [Gallic Acid co-treated with the compound] results in increased apoptotic process, in MCF-7 Cells (PMID 33002289)
- Genistein inhibits the reaction [the compound results in increased apoptotic process], in Jurkat Cells (PMID 15907805)
- Glucosides promotes the reaction [the compound results in increased apoptotic process], in HeLa Cells (PMID 33422634)
- Hexamethonium inhibits the reaction [Nicotine inhibits the reaction [the compound results in increased apoptotic process]], in Lung, Epithelial Cells, Cell Line, Tumor (PMID 16601104)
- HIF1A protein affects the reaction [IL6 protein inhibits the reaction [the compound results in increased apoptotic process]], in Breast, Cell Line, Tumor (PMID 29341321)
- IL6 protein inhibits the reaction [the compound results in increased apoptotic process], in Breast, Cell Line, Tumor (PMID 29341321)
- inositol-1,3,4,5,6-pentakisphosphate inhibits the reaction [FN1 protein inhibits the reaction [the compound results in increased apoptotic process]], in Breast, Cell Line, Tumor (PMID 14755253)
- inostamycin promotes the reaction [the compound results in increased apoptotic process], in Lung, Cell Line, Tumor (PMID 9818034)
- [isoliensinine results in increased susceptibility to the compound] which results in increased apoptotic process, in Intestine, Large, Cell Line, Tumor (PMID 37424111)
- Lovastatin promotes the reaction [the compound results in increased apoptotic process], in HL-60 Cells (PMID 12467231)
- [Luteolin co-treated with the compound] results in increased apoptotic process, in Breast, Cell Line, Tumor (PMID 24525192)
- Luteolin promotes the reaction [the compound results in increased apoptotic process], in Breast, Cell Line, Tumor (PMID 24525192)
- LY 290042 affects the reaction [Nicotine inhibits the reaction [the compound results in increased apoptotic process]], in Lung, Epithelial Cells, Cell Line, Tumor (PMID 16601104)
- MAP2K4 protein affects the reaction [the compound results in increased apoptotic process], in Ovary, Tumor Cells, Cultured (PMID 10075725)
- MAP3K1 protein affects the reaction [the compound results in increased apoptotic process], in HL-60 Cells (PMID 11160861)
- MAP3K5 protein affects the reaction [the compound results in increased apoptotic process], in Ovary, Tumor Cells, Cultured (PMID 10075725)
- MAPK14 protein affects the reaction [the compound results in increased apoptotic process], in Breast, Cell Line, Tumor (PMID 12796407)
- MAPK8 protein affects the reaction [the compound results in increased apoptotic process], in Ovary, Tumor Cells, Cultured (PMID 10075725)
- MAPK8 protein affects the reaction [the compound results in increased apoptotic process], in HL-60 Cells (PMID 11160861)
- Nicotine inhibits the reaction [the compound results in increased apoptotic process], in U937 Cells (PMID 8370474)
- Nicotine inhibits the reaction [the compound results in increased apoptotic process], in Lung, Epithelial Cells, Cell Line, Tumor (PMID 16601104)
- Nitric Oxide affects the reaction [the compound results in increased apoptotic process], in U937 Cells (PMID 9766754)
- [N-(oxo-5,6-dihydrophenanthridin-2-yl)-N,N-dimethylacetamide hydrochloride co-treated with the compound] results in increased apoptotic process, in Endometrium, Cell Line, Tumor, Cell Nucleus (PMID 28454476)
- N-(oxo-5,6-dihydrophenanthridin-2-yl)-N,N-dimethylacetamide hydrochloride promotes the reaction [the compound results in increased apoptotic process], in Endometrium, Cell Line, Tumor, Cell Nucleus (PMID 28454476)
- the compound affects the reaction [Bortezomib results in increased apoptotic process], in B-Lymphocytes (PMID 15343345)
- [the compound co-treated with CSF3 protein] results in increased apoptotic process, in Hematopoietic Stem Cells (PMID 10767372)
- [the compound co-treated with Metformin] results in increased apoptotic process, in HL-60 Cells (PMID 29309887)
- [the compound co-treated with Sorafenib] results in increased apoptotic process, in Hepatocytes, Cell Line, Tumor (PMID 19664330)
- the compound inhibits the reaction [BCL2 protein results in decreased apoptotic process], in Tumor Cells, Cultured (PMID 10861090)
- the compound promotes the reaction [Carboplatin results in increased apoptotic process], in Lung, Cell Line, Tumor (PMID 12356783)
- the compound promotes the reaction [Cholestanols results in increased apoptotic process], in HeLa Cells (PMID 33422634)
- the compound promotes the reaction [Cisplatin results in increased apoptotic process], in Cell Line, Tumor (PMID 12709826)
- the compound promotes the reaction [Glucosides results in increased apoptotic process], in HeLa Cells (PMID 33422634)
- the compound promotes the reaction [N-(oxo-5,6-dihydrophenanthridin-2-yl)-N,N-dimethylacetamide hydrochloride results in increased apoptotic process], in Endometrium, Cell Line, Tumor, Cell Nucleus (PMID 28454476)
- the compound promotes the reaction [[TNFSF10 protein results in increased apoptotic process] which affects the localization of CYCS protein], in Prostate, Cell Line, Tumor (PMID 11212279)
- the compound promotes the reaction [[TNFSF10 protein results in increased apoptotic process] which results in increased cleavage of BID protein], in Prostate, Cell Line, Tumor (PMID 11212279)
- the compound promotes the reaction [[TNFSF10 protein results in increased apoptotic process] which results in increased cleavage of CASP3 protein], in Prostate, Cell Line, Tumor (PMID 11212279)
- the compound promotes the reaction [[TNFSF10 protein results in increased apoptotic process] which results in increased cleavage of CASP8 protein], in Prostate, Cell Line, Tumor (PMID 11212279)
- the compound promotes the reaction [voacamine results in increased apoptotic process], in Ovary, Cell Line, Tumor (PMID 34856211)
- [the compound results in decreased cell cycle] which results in increased apoptotic process, in Cell Line, Tumor (PMID 14646529)
- the compound results in increased apoptotic process, in Jurkat Cells (PMID 11716366, 12853972, 15907805)
- the compound results in increased apoptotic process, in Urinary Bladder, Cell Line, Tumor (PMID 14981929)
- the compound results in increased apoptotic process, in Epithelial Cells, Cell Line, Tumor (PMID 18840529)
- the compound results in increased apoptotic process, in Aorta, Endothelial Cells, Cells, Cultured (PMID 19815708)
- the compound results in increased apoptotic process, in Prostate, Cell Line, Tumor (PMID 10881025, 11212279, 15389810)
- the compound results in increased apoptotic process, in HL-60 Cells (PMID 11160861, 12467231, 15000894)
- the compound results in increased apoptotic process, in Colon, Cell Line, Tumor (PMID 15907805)
- the compound results in increased apoptotic process, in U937 Cells (PMID 15680171, 8370474, 9766754)
- the compound results in increased apoptotic process, in Lung, Epithelial Cells, Cell Line, Tumor (PMID 16601104)
- the compound results in increased apoptotic process (PMID 16741658)
- the compound results in increased apoptotic process, in Breast, Cell Line, Tumor (PMID 10471537, 11716366, 12796407)
- the compound results in increased apoptotic process, in Lung, Cell Line, Tumor (PMID 10733772, 12356783, 18451153)
- the compound results in increased apoptotic process, in HeLa Cells (PMID 10665656, 12126962, 18451153)
- the compound results in increased apoptotic process, in Myeloid Cells, Cell Line, Tumor (PMID 16377638, 9766754)
- the compound results in increased apoptotic process, in HT29 Cells (PMID 10413674, 18058816, 18377724)
- the compound results in increased apoptotic process, in Cell Line, Tumor (PMID 11774260, 12475416, 12709826)
- the compound results in increased apoptotic process, in Ovary, Cell Line, Tumor (PMID 10375110, 17404021, 17697605)
- the compound results in increased apoptotic process, in B-Lymphocytes, Tumor Cells, Cultured (PMID 7654318)
- the compound results in increased apoptotic process, in Caco-2 Cells (PMID 21472860)
- the compound results in increased apoptotic process, in Stomach, Cell Line, Tumor (PMID 12632493, 31207347, 9858922)
- the compound results in increased apoptotic process, in Ovary, Tumor Cells, Cultured (PMID 10075725)
- the compound results in increased apoptotic process, in Stomach, Tumor Cells, Cultured (PMID 10430095)
- the compound results in increased apoptotic process, in Breast, Tumor Cells, Cultured (PMID 10430095)
- the compound results in increased apoptotic process, in Osteoblasts, Cell Line, Tumor (PMID 10502406)
- the compound results in increased apoptotic process, in Tumor Cells, Cultured (PMID 10861090, 17059768, 18521433)
- the compound results in increased apoptotic process, in Blood Cells (PMID 15726366)
- the compound results in increased apoptotic process, in Bone and Bones, Cell Line, Tumor (PMID 15829011, 16140185, 18451153)
- the compound results in increased apoptotic process, in Cervix Uteri, Cell Line, Tumor (PMID 15907983)
- the compound results in increased apoptotic process, in Liver, Cell Line, Tumor (PMID 16027087, 17399942)
- the compound results in increased apoptotic process, in Mouth, Cell Line, Tumor (PMID 16513327)
- the compound results in increased apoptotic process, in Blood, Cell Line, Tumor (PMID 16545138)
- the compound results in increased apoptotic process, in Hep G2 Cells (PMID 17399942, 23848338)
- the compound results in increased apoptotic process, in Nervous System, Cell Line, Tumor (PMID 17652622)
- the compound results in increased apoptotic process, in HCT116 Cells (PMID 18451153)
- the compound results in increased apoptotic process, in Retina, Epithelial Cells, Cells, Cultured (PMID 18451153)
- the compound results in increased apoptotic process, in Leukocytes, Cell Line, Tumor (PMID 16572199)
- the compound results in increased apoptotic process, in Neuroglia, Cell Line, Tumor (PMID 18098270)
- the compound results in increased apoptotic process, in Endometrium, Cell Line, Tumor, Cell Nucleus (PMID 28454476)
- the compound results in increased apoptotic process, in HCT116 Cells, Intracellular Space (PMID 36683349)
- the compound results in increased apoptotic process, in Epithelium, Cell Line, Tumor (PMID 37259354)
- the compound results in increased apoptotic process, in Neurons, Cell Line, Tumor (PMID 38437959)
- [the compound results in increased apoptotic process] which results in increased phosphorylation of BCL2 protein, in B-Lymphocytes, Tumor Cells, Cultured (PMID 7654318)
- [the compound results in increased expression of TNFRSF10A protein] promotes the reaction [TNFSF10 protein results in increased apoptotic process], in Prostate, Cell Line, Tumor (PMID 11212279)
- [the compound results in increased expression of TNFRSF10B protein] promotes the reaction [TNFSF10 protein results in increased apoptotic process], in Prostate, Cell Line, Tumor (PMID 11212279)
- [[the compound results in increased phosphorylation of BCL2 protein] inhibits the reaction [BCL2 protein binds to BAX protein]] which results in increased apoptotic process, in Kidney, Cell Line (PMID 11726273)
- [the compound results in increased phosphorylation of BCL2 protein] which results in increased apoptotic process, in Kidney, Cell Line (PMID 11726273)
- [Phenolsulfonphthalein deficiency co-treated with the compound deficiency] results in decreased apoptotic process, in A549 Cells (PMID 31629898)
- [pinostrobin co-treated with the compound] results in increased apoptotic process, in HeLa Cells (PMID 37259354)
- [pinostrobin co-treated with the compound] results in increased apoptotic process, in Epithelium, Cell Line, Tumor (PMID 37259354)
- [PKI 166 results in decreased activity of and results in decreased phosphorylation of EGFR protein] promotes the reaction [the compound results in increased apoptotic process], in Cell Line, Tumor (PMID 12912971)
- PLK2 protein affects the reaction [the compound results in increased apoptotic process], in Cell Line, Tumor (PMID 12897130)
- quinoline-val-asp(OMe)-CH2-OPH inhibits the reaction [the compound results in increased apoptotic process], in Jurkat Cells (PMID 17652622)
- SB 216763 inhibits the reaction [[the compound co-treated with Sirolimus] results in increased apoptotic process], in Mammary Glands, Human, Tumor Cells, Cultured (PMID 15753396)
- [Sirolimus co-treated with the compound] results in increased apoptotic process, in Mammary Glands, Human, Tumor Cells, Cultured (PMID 15753396)
- SLC9A1 protein affects the reaction [the compound results in increased apoptotic process], in Breast, Cell Line, Tumor (PMID 12796407)
- Staurosporine inhibits the reaction [the compound results in increased apoptotic process], in Jurkat Cells (PMID 15907805)
- Staurosporine promotes the reaction [TYMP inhibits the reaction [the compound results in increased apoptotic process]], in Jurkat Cells (PMID 15907805)
- [tectochrysin co-treated with the compound] results in increased apoptotic process, in HeLa Cells (PMID 37259354)
- [tectochrysin co-treated with the compound] results in increased apoptotic process, in Epithelium, Cell Line, Tumor (PMID 37259354)
- [temsirolimus co-treated with the compound] results in increased apoptotic process, in Prostate, Cell Line, Tumor (PMID 19694375)
- [TFAP2A protein co-treated with the compound] results in increased apoptotic process, in Colon, Tumor Cells, Cultured (PMID 16204029)
- tipifarnib promotes the reaction [the compound results in increased apoptotic process], in Cell Line, Tumor (PMID 15728126)
- TNFSF10 protein promotes the reaction [the compound results in increased apoptotic process], in Prostate, Cell Line, Tumor (PMID 11212279)
- TP53 protein affects the reaction [the compound results in increased apoptotic process], in Cell Line, Tumor (PMID 11774260)
- [Tretinoin co-treated with the compound] results in increased apoptotic process, in Neuroglia, Cell Line, Tumor (PMID 17701358)
- Tretinoin promotes the reaction [the compound results in increased apoptotic process], in Leukocytes, Cell Line, Tumor (PMID 16572199)
- Tretinoin promotes the reaction [the compound results in increased apoptotic process], in Neuroglia, Cell Line, Tumor (PMID 18098270)
- TYMP inhibits the reaction [the compound results in increased apoptotic process], in Jurkat Cells (PMID 15907805)
- TYMP inhibits the reaction [the compound results in increased apoptotic process], in HL-60 Cells (PMID 15907805)
- TYMP inhibits the reaction [the compound results in increased apoptotic process], in Colon, Cell Line, Tumor (PMID 15907805)
- TYMP mutant form promotes the reaction [the compound results in increased apoptotic process], in Prostate, Cell Line, Tumor (PMID 15492279)
- Ursolic Acid inhibits the reaction [the compound results in increased apoptotic process], in Neurons, Cell Line, Tumor (PMID 38437959)
- voacamine promotes the reaction [the compound results in increased apoptotic process], in Ovary, Cell Line, Tumor (PMID 34856211)
- Vorinostat promotes the reaction [the compound results in increased apoptotic process], in Myeloid Cells, Cell Line, Tumor (PMID 16377638)
- Vorinostat promotes the reaction [the compound results in increased apoptotic process], in Mammary Glands, Human, Cell Line, Tumor (PMID 20838997)
- WIF1 protein promotes the reaction [the compound results in increased apoptotic process], in Prostate, Cell Line, Tumor (PMID 15389810)
- Wortmannin promotes the reaction [the compound results in increased apoptotic process], in Ovary, Cell Line, Tumor (PMID 17404021)
- XIAP protein affects the reaction [Nicotine inhibits the reaction [the compound results in increased apoptotic process]], in Lung, Epithelial Cells, Cell Line, Tumor (PMID 16601104)
- isoliensinine promotes the reaction [[the compound affects ATP metabolic process] which results in decreased abundance of Adenosine Triphosphate], in Intestine, Large, Cell Line, Tumor (PMID 37424111)
- the compound affects ATP metabolic process, in Intestine, Large, Cell Line, Tumor (PMID 37424111)
- [the compound affects ATP metabolic process] which results in decreased abundance of Adenosine Triphosphate, in Intestine, Large, Cell Line, Tumor (PMID 37424111)
- the compound promotes the reaction [[isoliensinine affects ATP metabolic process] which results in decreased abundance of Adenosine Triphosphate], in Intestine, Large, Cell Line, Tumor (PMID 37424111)
- the compound results in decreased attachment of mitotic spindle microtubules to kinetochore, in Colon, Cell Line, Tumor (PMID 24976383)
- [fisetin co-treated with the compound] results in increased autophagic cell death, in Lung, Cell Line, Tumor (PMID 26884726)
- the compound results in increased autophagy, in Aorta, Endothelial Cells, Cells, Cultured (PMID 19815708)
- the compound results in increased autophagy, in Lung, Cell Line, Tumor (PMID 26884726)
- [voacamine results in increased susceptibility to the compound] which results in decreased cell-abiotic substrate adhesion, in Ovary, Cell Line, Tumor (PMID 34856211)
- [[Chlorpromazine results in increased response to antineoplastic agent] which results in increased susceptibility to the compound] which results in decreased cell aggregation, in Mammary Glands, Human, Cell Line, Tumor, Spheroids, Cellular (PMID 30703373)
- the compound promotes the reaction [norcantharidin results in decreased cell aggregation], in Prostate, Cell Line, Tumor (PMID 34272796)
- the compound results in decreased cell aggregation, in Prostate, Cell Line, Tumor (PMID 34272796)
- 3,3'-diindolylmethane promotes the reaction [the compound results in decreased cell cycle], in Breast, Cell Line, Tumor (PMID 16580691)
- Aphidicolin inhibits the reaction [the compound results in decreased cell cycle], in HeLa Cells (PMID 18451153)
- Aphidicolin inhibits the reaction [the compound results in decreased cell cycle], in HCT116 Cells (PMID 18451153)
- Aphidicolin inhibits the reaction [the compound results in decreased cell cycle], in Breast, Cell Line, Tumor (PMID 18451153)
- Aphidicolin inhibits the reaction [the compound results in decreased cell cycle], in Ovary, Cell Line, Tumor (PMID 18451153)
- BUB3 protein affects the reaction [the compound results in decreased cell cycle], in HL-60 Cells (PMID 15907983)
- CSE1L protein inhibits the reaction [the compound results in decreased cell cycle], in Breast, Cell Line, Tumor (PMID 18377724)
- Lovastatin promotes the reaction [the compound results in decreased cell cycle], in K562 Cells (PMID 12467231)
- Lovastatin promotes the reaction [the compound results in decreased cell cycle], in HL-60 Cells (PMID 12467231)
- the compound affects cell cycle, in Urinary Bladder, Cell Line, Tumor (PMID 14981929)
- the compound affects cell cycle, in Breast, Cell Line, Tumor (PMID 10471537)
- [the compound co-treated with CSF3 protein] affects cell cycle, in Hematopoietic Stem Cells (PMID 10767372)
- the compound results in decreased cell cycle, in Hepatocytes, Cell Line, Tumor (PMID 19664330)
- the compound results in decreased cell cycle, in HeLa Cells (PMID 18451153, 9891512)
- the compound results in decreased cell cycle, in Prostate, Cell Line, Tumor (PMID 18451153, 19694375, 9891512)
- the compound results in decreased cell cycle, in Mammary Glands, Human, Tumor Cells, Cultured (PMID 16450001)
- the compound results in decreased cell cycle, in Stomach, Cell Line, Tumor (PMID 10430095)
- the compound results in decreased cell cycle, in Breast, Cell Line, Tumor (PMID 10430095, 12126962, 16580691)
- the compound results in decreased cell cycle, in Osteoblasts, Cell Line, Tumor (PMID 10502406)
- the compound results in decreased cell cycle, in HL-60 Cells (PMID 11160861, 12467231, 15000894)
- the compound results in decreased cell cycle, in Cell Line, Tumor (PMID 12475416, 12709826, 14646529)
- the compound results in decreased cell cycle, in Cervix Uteri, Cell Line, Tumor (PMID 15907983)
- the compound results in decreased cell cycle, in Bone and Bones, Cell Line, Tumor (PMID 16140185, 18451153)
- the compound results in decreased cell cycle, in HCT116 Cells (PMID 18451153)
- the compound results in decreased cell cycle, in HT29 Cells (PMID 18451153)
- the compound results in decreased cell cycle, in Lung, Cell Line, Tumor (PMID 18451153)
- the compound results in decreased cell cycle, in Ovary, Cell Line, Tumor (PMID 18451153)
- the compound results in decreased cell cycle, in Retina, Epithelial Cells, Cells, Cultured (PMID 18451153)
- the compound results in decreased cell cycle, in Tumor Cells, Cultured (PMID 18521433)
- the compound results in decreased cell cycle, in K562 Cells (PMID 12467231)
- [temsirolimus co-treated with the compound] results in decreased cell cycle, in Prostate, Cell Line, Tumor (PMID 19694375)

Compound: Paclitaxel (MeSH D017239)
